Type: protein
Organism: Homo sapiens

Curated causal relations that act on it:
Ub:E2 (complex: E2 conjugating enzyme, Ubiquitin) up-regulates the activity of [this protein] by ubiquitination.
  Evidence (PMID 34199813; Homo sapiens): The ubiquitination process is mediated sequentially by three classes of enzymes consisting of a Ub-activating enzyme E1, a Ub-conjugating enzyme E2, and a Ub ligase E3. Ub is first activated by E1 in an adenosine 5′-triphosphate (ATP)-dependent manner t

[this protein] ([this protein]) destabilizes [this protein] by polyubiquitination.
  Evidence (PMID 16874301; Homo sapiens, HeLa cell): Rapid degradation of MITOL by autoubiquitination activity. Taken together, these results suggested that MITOL strictly controls its protein expression level by rapid degradation of MITOL through the PHD-dependent autoubiquitination activity.

Regulated entity: MARCHF5
Identifier: Q9NX47
Protein name: E3 ubiquitin-protein ligase MARCHF5